thioredoxin system

Organism: Saccharomyces cerevisiae S288C
Source: YeastCyc 27.5

Identifier: THIOREDOX-PWY
Pathway class: Reductant Biosynthesis
Evidence: computational, experimental
References: PMID 11169096, 2668278, 5442277, 13785690, 4392601, 10037727, 11898418

Summary:
The thioredoxin and glutathione/glutaredoxin systems help maintain the reduced environment of the cell and play a significant role in defending the cell against oxidative stress. They also have been proposed to play a role in the biosynthesis of purines and pyrimidines as required for DNA synthesis, protein folding and regulation, and sulfur metabolism [PMID 11169096, 2668278]. 

Thioredoxins and glutaredoxins are small heat-stable proteins with redox-active cysteines that facilitate the reduction of other proteins by catalyzing cysteine thiol-disulfide exchange reactions [PMID 2668278]. Thioredoxins contain two conserved cysteines that exist in either a reduced form as in thioredoxin-(SH)2 or in an oxidized form as in thioredoxin-S2 when they form an intramolecular disulfide bridge [PMID 2668278]. Thioredoxins donate electrons from their active center dithiol to protein disulfide bonds (Protein-S2) that are then reduced to dithiols (Protein-(SH)2). The resulting oxidized thioredoxin disulfide is reduced directly by thioredoxin reductase with electrons donated by NADPH [PMID 2668278]. Hence the thioredoxin reduction system consists of thioredoxin, thioredoxin reductase, and NADPH. Oxidized glutaredoxins, on the other hand, are reduced by the tripeptide glutathione (gamma-Glu-Cys-Gly, known as GSH) using electrons donated by NADPH [PMID 2668278]. Hence the glutathione/glutaredoxin system consists of glutaredoxin, glutathione, glutathione reductase and NADPH. 

S. cerevisiae contains a cytoplasmic thioredoxin system comprised of the thioredoxins Trx1p and Trx2p and the thioredoxin reductase Trr1p, and a complete mitochondrial thioredoxin system comprised of the thioredoxin Trx3p and the thioredoxin reductase Trr2p [PMID 15701801]. Evidence suggests that the cytoplasmic thioredoxin system may have overlapping function with the glutathione/glutaredoxin system [PMID 8930901, 10844700]. The mitochondrial thioredoxin system, on the other hand, does not appear to be able to substitute for either the cytoplasmic thioredoxin or glutathione/glutaredoxin systems [PMID 10844700]. Instead, the mitochondrial thioredoxn proteins, thioredoxin (Trx3p) and thioredoxin reductase (Trr2p) have been implicated in the defense against oxidative stress generated during respiratory metabolism [PMID 10037727].

The two cytoplasmic thioredoxins (Trx1p and Trx2p) are believed to supply reducing equivalents to the enzymes ribonucleotide reductase (Rnr1p, Rnr2p, Rnr3p, Rnr4p) and 3'-phosphoadenosine 5'-phosphosulfate (PAPS) reductase (Met16p) [PMID 4392601, 5442277]. Deletion of either TRX1 or TRX2 has no effect on cell growth or morphology [PMID 2026619], but, deletion of both genes affects the cell cycle, and makes the cells auxotrophic for methionine/cysteine [PMID 2026619, 7929110]. Deletion of the single gene TRX2 does result in extreme sensitivity to H2O2 and is thereby believed to be involved in the response against H2O2 [PMID 8313910]. The expression of TRX2 and TRR1 are regulated by the transcription factors Yap1p and Skn7p in response to H2O2 [PMID 8313910, 9118942].

Steps:
1. an oxidized thioredoxin + NADPH + H+ => a reduced thioredoxin + NADP+ (EC 1.8.1.9; THIOREDOXIN-REDUCT-NADPH-RXN)
   enzyme: thioredoxin-disulfide reductase, encoded by TRR2 (YHR106W), TRR1 (YDR353W)
   follows step 2
2. a reduced thioredoxin + an oxidized electron carrier => an oxidized thioredoxin + a reduced two electron carrier (THIOREDOXIN-RXN)
   no enzyme is linked to this step in the database

Genes (5): TRR2, TRR1, TRX3, TRX1, TRX2
